MNXR180523: Thymidylate Synthase

Reaction: (6R)-5,10-methylene-5,6,7,8-tetrahydrofolate + Deoxy-UMP = 7,8-dihydrofolate + Deoxy-TMP
Not balanced or not checked.
Compounds:
- (6R)-5,10-methylene-5,6,7,8-tetrahydrofolate (MNXM1102150; chebi:15636), C20H21N7O6, charge -2, SMILES NC1=NC2=C(C(=O)N1)N1CN(C3=CC=C(C(=O)N[C@@H](CCC(=O)[O-])C(=O)[O-])C=C3)C[C@H]1CN2
- Deoxy-UMP (MNXM507655; seedM:cpd29989)
- 7,8-dihydrofolate (MNXM281; chebi:57451), C19H19N7O6, charge -2, SMILES NC1=NC2=C(N=C(CNC3=CC=C(C(=O)N[C@@H](CCC(=O)[O-])C(=O)[O-])C=C3)CN2)C(=O)N1
- Deoxy-TMP (MNXM507652; seedM:cpd29986)
EC numbers: 2.1.1.45 (thymidylate synthase)

The same reaction in each source database:
- ModelSEED rxn34042 (Thymidylate Synthase; JM_Cre_464): 5-10-Methylenetetrahydrofolate + Deoxy-UMP = Dihydrofolate + Deoxy-TMP
